sipa1l3 (ZFIN:ZDB-GENE-050420-109)
Organism: Danio rerio
Type: Gene Ontology causal activity model

Annotated activities:
- sipa1l3 acts causally upstream of or within lens development in camera-type eye [mutant phenotype: PMID 26231217]